# GPRC5A
Type: protein
Organism: Homo sapiens
Identifier: Q8NFJ5
Protein name: Retinoic acid-induced protein 3

Curated causal relations that act on it:
EGFR (Epidermal growth factor receptor) down-regulates the activity of GPRC5A by phosphorylation at Tyr350 (WPSPYKDyEVKKEGS), Tyr317 (EETGDTLyAPYSTHF), Tyr320 (GDTLYAPySTHFQLQ), Tyr347 (AHAWPSPyKDYEVKK).
  Evidence (PMID 25311788; Homo sapiens): EGFR phosphorylates and inhibits lung tumor suppressor GPRC5A in lung cancer. Together, these results indicate that endogenous EGFR can phosphorylate GPRC5A at four identified tyrosine residues (Y317, Y320, Y347 and Y350) in response to EGF stimulation in the lung cancer H1792 cells.

hsa-miR-103a-3p (microRNA) represses the expression of GPRC5A by post transcriptional regulation.
  Evidence (PMID 24984703; Homo sapiens, MiaPaCa-2 cell): MiR-103a-3p down-regulates GPRC5A protein by binding to the 5′ UTR of GPRC5A's mRNA